Organism: Gallus gallus
Source: PhosphoSitePlus kinase-substrate dataset
Notation: residue and position, then seven residues on each side, with modifiable residues in lower case

Substrates (7):
- DES (desmin): S29 sPVFPRAsFGSRGsG in Filament_head (in vitro, cow kinase); S35 AsFGSRGsGSsVTSR in Filament_head (in vitro, cow kinase); S50 VYQVSRTsAVPTLsT in Filament_head (in vitro, cow kinase)
- GJA8 (gap junction protein alpha 8): S395 KASSRARsDDLTV__ (in vivo and in vitro, human kinase); S387 VRSLSRLsKASSRAR (in vitro, human kinase)
- MYB (MYB proto-oncogene, transcription factor): S116 KYGPKRWsVIAKHLK in Myb_DNA-binding (in vivo and in vitro, human kinase)
- MYLK (myosin light chain kinase): S140 KTPGGRLsVPPVEHR (in vivo, human kinase); S1749 RAIGRLSsMAMISGM (in vitro, human kinase); S1762 GMsGRKAsGssPTsP (in vitro, human kinase); S149 PPVEHRPsIWGESPP (in vivo, human kinase)
- PPP1R12A (protein phosphatase 1 regulatory subunit 12A): T850 PREKRRstGVSFWTQ (in vitro, human kinase); S694 QARQSRRstQGVTLT (in vitro, human kinase); T695 ARQSRRstQGVTLTD (in vitro, human kinase); S849 RPREKRRstGVSFWT (in vitro, human kinase)
- PTK2 (protein tyrosine kinase 2): S148 LKPDVRLsRGsIERE (in vitro, human kinase)
- SRC (SRC proto-oncogene, non-receptor tyrosine kinase): S17 DPsQRRRsLEPPDST (in vivo and in vitro, human kinase)

Kinase: PRKACA (protein kinase, cAMP-dependent, catalytic, alpha)
